Network Pharmacology Reveals That Resveratrol Can Alleviate COVID-19-Related Hyperinflammation
Network Pharmacology Reveals That Resveratrol Can Alleviate COVID-19-Related Hyperinflammation. Zijian Xiao, et al. Dis Markers. 2021;2021:4129993. PMC8463930, F8

The key KEGG pathways: (a) NF-κB signaling pathway, (b) TNF signaling pathway, and (c) IL-17 signaling pathway. The red nodes represent upregulated SARS-CoV-2 DEGs, the green marked node represents downexpression SARS-CoV-2 DEGs, and the blue marked node represents overlapping targets between Resveratrol and SARS-CoV-2.

Possible Homo sapiens genes, matched automatically to the figure's text: LTA, CD14, CAT, TNF, TIRAP, MYD88, TRAF6, TRAF2, TRAF3, MAX, IL10, BED, NGF, FADD, NEB, TAM, MAFK, MT-CO2, CD2, SHE, POR, SELE
Possible Mus musculus genes, matched automatically to the figure's text: Lta, lt, Cd14, Cat, pr, Tnf, Tirap, Myd88, Traf6, Traf2, Traf3, cy, Max, Il10, us, Ngf, Fadd, Neb, Aft, Dep1, Mafk, Relb, pogo, ap, mt-Co2, Cd2, She, Por, Sele
